D-hydroxyproline dehydrogenase subunit beta
KEGG ortholog K21061
Symbol: lhpB
EC: 1.5.99.-

## Reactions catalysed
cis-4-Hydroxy-D-proline + Acceptor <=> 1-Pyrroline-4-hydroxy-2-carboxylate + Reduced acceptor (R11428)

## Pathways
D-Amino acid metabolism (map00470)
Metabolic pathways (map01100)

## Modules
Hydroxyproline degradation, trans-4-hydroxy-L-proline => 2-oxoglutarate (M00948)

## Genes in model organisms
Pseudomonas aeruginosa PAO1: PA1267

## Cross-references
COG: COG0665

## References
Watanabe S et al. Identification and characterization of D-hydroxyproline dehydrogenase and Delta1-pyrroline-4-hydroxy-2-carboxylate deaminase involved in novel L-hydroxyproline metabolism of bacteria: metabolic convergent evolution. J Biol Chem 287:32674-88 (2012) doi:10.1074/jbc.M112.374272
